# PLC5, phosphoinositide phospholipase C 5 (Arabidopsis thaliana)

Lipid-related gene in the LIPID MAPS Proteome Database (LMP010849). Gene ID 835983. UniProt Q944C2.

Synonyms: ATPLC5; MZN1.15; MZN1_15; phosphatidylinositol-speciwc phospholipase C5; PLC5
EC Number: 3.1.4.11
Catalytic Activity: 1-phosphatidyl-1D-myo-inositol 4,5- bisphosphate + H(2)O = 1D-myo-inositol 1,4,5-trisphosphate + diacylglycerol.
Cofactor: Name=Ca(2+); Xref=ChEBI:CHEBI:29108;
Function: The production of the second messenger molecules diacylglycerol (DAG) and inositol 1,4,5-trisphosphate (IP3) is mediated by activated phosphatidylinositol-specific phospholipase C enzymes. {ECO:0000269 Ref.6}.
Induction: By environmental stresses such as dehydration, salinity and low temperature. {ECO:0000269 Ref.6}.
Similarity: Contains 1 C2 domain. {ECO:0000255 PROSITE- ProRule:PRU00041}.
Similarity: Contains 1 EF-hand-like domain. {ECO:0000305}.
Similarity: Contains 1 PI-PLC X-box domain. {ECO:0000255 PROSITE- ProRule:PRU00270}.
Similarity: Contains 1 PI-PLC Y-box domain. {ECO:0000255 PROSITE- ProRule:PRU00271}.
Subcellular Location: Cytoplasm, cytosol. Cell membrane; Peripheral membrane protein.
Tissue Specificity: Expressed in leaves, roots, flowers and siliques. High levels of expression in the guard cells and vasculature of leaves and roots. {ECO:0000269 Ref.6}.
KEGG pathways: Inositol phosphate metabolism
Reactome pathways: Fatty Acids bound to GPR40 (FFAR1) regulate insulin secretion; GPVI-mediated activation cascade; Signaling by FGFR1 fusion mutants
GO function: calcium ion binding (IEA); phosphatidylinositol phospholipase C activity (IEA); signal transducer activity (IEA)
GO process: intracellular signal transduction (IEA); lipid catabolic process (IEA)
GO component: cytoplasm (IEA); plasma membrane (IEA)
Domains: C2 domain; EF-hand domain pair; PLC-like phosphodiesterase, TIM beta/alpha-barrel domain; Phosphoinositide phospholipase C family; Phospholipase C, phosphatidylinositol-specific , X domain; Phospholipase C, phosphatidylinositol-specific, Y domain; Phospholipase C, phosphoinositol-specific, EF-hand-like